Equation: anthranilate + ATP + CoA = anthraniloyl-CoA + AMP + diphosphate
Participants:
- anthranilate: CHEBI:16567; formula C7H6NO2, charge -1; SMILES Nc1ccccc1C(=O)[O-]
- ATP [ATP(4−)]: CHEBI:30616; formula C10H12N5O13P3, charge -4; SMILES Nc1ncnc2c1ncn2[C@@H]1O[C@H](COP(=O)([O-])OP(=O)([O-])OP(=O)([O-])[O-])[C@@H](O)[C@H]1O
- CoA [coenzyme A(4−)]: CHEBI:57287; formula C21H32N7O16P3S, charge -4; SMILES CC(C)(COP(=O)([O-])OP(=O)([O-])OC[C@H]1O[C@@H](n2cnc3c(N)ncnc32)[C@H](O)[C@@H]1OP(=O)([O-])[O-])[C@@H](O)C(=O)NCCC(=O)NCCS
- anthraniloyl-CoA [anthraniloyl-CoA(4−)]: CHEBI:57331; formula C28H37N8O17P3S, charge -4; SMILES CC(C)(COP(=O)([O-])OP(=O)([O-])OC[C@H]1O[C@@H](n2cnc3c(N)ncnc32)[C@H](O)[C@@H]1OP(=O)([O-])[O-])[C@@H](O)C(=O)NCCC(=O)NCCSC(=O)c1ccccc1N
- AMP [adenosine 5'-monophosphate(2−)]: CHEBI:456215; formula C10H12N5O7P, charge -2; SMILES Nc1ncnc2c1ncn2[C@@H]1O[C@H](COP(=O)([O-])[O-])[C@@H](O)[C@H]1O
- diphosphate [diphosphate(3−)]: CHEBI:33019; formula HO7P2, charge -3; SMILES O=P([O-])([O-])OP(=O)([O-])O
Reaction SMILES (left to right): NC1=C(C(=O)[O-])C=CC=C1.NC1=NC=NC2=C1N=CN2[C@@H]1O[C@H](COP(=O)([O-])OP(=O)([O-])OP(=O)([O-])[O-])[C@@H](O)[C@H]1O.CC(C)(COP(=O)([O-])OP(=O)([O-])OC[C@H]1O[C@@H](N2C=NC3=C2N=CN=C3N)[C@H](O)[C@@H]1OP(=O)([O-])[O-])[C@@H](O)C(=O)NCCC(=O)NCCS>>CC(C)(COP(=O)([O-])OP(=O)([O-])OC[C@H]1O[C@@H](N2C=NC3=C2N=CN=C3N)[C@H](O)[C@@H]1OP(=O)([O-])[O-])[C@@H](O)C(=O)NCCC(=O)NCCSC(=O)C1=CC=CC=C1N.NC1=NC=NC2=C1N=CN2[C@@H]1O[C@H](COP(=O)([O-])[O-])[C@@H](O)[C@H]1O.O=P([O-])([O-])OP(=O)([O-])O
Status: approved, chemically balanced.
Specific form of: a carboxylate + ATP + CoA = an acyl-CoA + AMP + diphosphate (RHEA:24336)

Enzymes curated in Swiss-Prot (1 proteins, 1 organisms):
- Pseudomonas aeruginosa (strain ATCC 15692 / DSM 22644 / CIP 104116 / JCM 14847 / LMG 12228 / 1C / PRS 101 / PAO1): pqsA (Q9I4X3; experimental; PMID:18083812, PMID:18728009)

Literature: PMID:12897012, PMID:1315272, PMID:18728009, PMID:18083812, PMID:1885526, PMID:8335640, PMID:2176602, PMID:34260306

Enzyme classification: EC 6.2.1.32, anthranilate--CoA ligase
Gene Ontology function: GO:0018860 anthranilate-CoA ligase activity
Cross-references: MetaCyc AMINOBENZCOALIG-RXN; KEGG R00982
Comment: Mutli-step reaction: RHEA:70007 and RHEA:70011
Rhea entry RHEA:10828.
